Pathway figure: General scheme of the brassinosteroid (BR) signaling pathway from recognition to the transcriptional activation of BR-responsive genes in the nucleus (based on [35,40,46])
Paper: Brassinosteroids in Cucurbits: Modulators of Plant Growth Architecture and Stress Response. Renata Słomnicka, et al. Int J Mol Sci. 2025 Aug;26(15). PMC12346612, F3
Text mining of the figure suggests these Homo sapiens genes: BAK1, BIN2

Caption: A general scheme of the brassinosteroid (BR) signaling pathway from recognition to the transcriptional activation of BR-responsive genes in the nucleus (based on [35,40,46]). BRs are recognized by a receptor complex containing BRI1 and BAK1. The binding of BR receptor kinases triggers the dephosphorylation and accumulation of the nuclear proteins BZR1/BES1, which is presumably achieved by inhibiting the negative regulator BIN2. In the absence of BR, the BIN2 kinase phosphorylates and targets BZR1/BES1 for degradation via the ubiquitin-dependent proteasome pathway
